Organism: Homo sapiens

Regulation collected from pathway and interaction resources:
1. NPR1 (Atrial natriuretic peptide receptor 1) activates [this gene product] [SIGNOR; PMID 23363605]
2. AR (Androgen receptor) regulates transcription of [this gene product] [DoRothEA-reviews, DoRothEA confidence A; PMID 24931201]
3. Small molecules without a cited paper, each acts on [this gene product]: 148124 [CancerDrugsDB]

Intercellular roles and location: ecm, extracellular, intracellular, secreted

Target: ORM2
Identifier: P19652
Protein name: Alpha-1-acid glycoprotein 2